abexinostat
Homo sapiens, Comparative Toxicogenomics Database, MeSH C512352

Abexinostat results in decreased expression of mRNA:
- CCL3, CCL7, HMOX2, IKBKB, NFKB1, RELB, TXN2, TXNRD2 (PMID 19417023)
- BRCA2, RAD51 (PMID 18042714)

Abexinostat results in increased cleavage of protein:
- CASP8, CASP9 (PMID 19417023)
- PARP1 (PMID 18042714)

Abexinostat results in increased expression of mRNA:
- GADD45G (PMID 18042714)
- HMOX1 (PMID 19417023)

Abexinostat results in decreased expression of protein:
- MYC (PMID 19417023)
- RAD51 (PMID 18042714)

Abexinostat results in increased expression of protein:
- CDKN1A (PMID 19417023)

Interactions in context:
- [Bortezomib co-treated with abexinostat] results in increased activity of CASP3 protein (PMID 19417023)
- Bortezomib promotes the reaction [abexinostat results in increased cleavage of CASP8 protein] (PMID 19417023)
- Bortezomib promotes the reaction [abexinostat results in increased cleavage of CASP9 protein] (PMID 19417023)
- Bortezomib promotes the reaction [abexinostat results in increased expression of CDKN1A protein] (PMID 19417023)
- abexinostat promotes the reaction [Bortezomib results in increased expression of HMOX1 mRNA] (PMID 19417023)
- abexinostat promotes the reaction [Bortezomib results in decreased expression of HMOX2 mRNA] (PMID 19417023)
- Bortezomib promotes the reaction [abexinostat results in decreased expression of IKBKB mRNA] (PMID 19417023)
- [Bortezomib co-treated with abexinostat] results in decreased expression of MYC mRNA (PMID 19417023)
- Bortezomib promotes the reaction [abexinostat results in decreased expression of MYC protein] (PMID 19417023)
- [Bortezomib co-treated with abexinostat] results in increased activity of PARP1 protein (PMID 19417023)
- quinoline-val-asp(OMe)-CH2-OPH inhibits the reaction [abexinostat results in increased cleavage of PARP1 protein] (PMID 18042714)
- abexinostat promotes the reaction [Bortezomib results in decreased expression of TXN2 mRNA] (PMID 19417023)
- abexinostat promotes the reaction [Bortezomib results in decreased expression of TXNRD2 mRNA] (PMID 19417023)

Effects on cell and tissue processes:
- abexinostat promotes the reaction [N-(oxo-5,6-dihydrophenanthridin-2-yl)-N,N-dimethylacetamide hydrochloride results in increased apoptotic process], in HCT116 Cells (PMID 18042714)
- abexinostat results in increased apoptotic process, in Lymphocytes, Cell Line, Tumor (PMID 19417023)
- abexinostat results in increased apoptotic process, in Lymphocytes, Tumor Cells, Cultured (PMID 19417023)
- abexinostat results in increased apoptotic process, in HCT116 Cells (PMID 18042714)
- Bortezomib promotes the reaction [abexinostat results in increased apoptotic process], in Lymphocytes, Cell Line, Tumor (PMID 19417023)
- Bortezomib promotes the reaction [abexinostat results in increased apoptotic process], in Lymphocytes, Tumor Cells, Cultured (PMID 19417023)
- N-(oxo-5,6-dihydrophenanthridin-2-yl)-N,N-dimethylacetamide hydrochloride promotes the reaction [abexinostat results in increased apoptotic process], in HCT116 Cells (PMID 18042714)
- quinoline-val-asp(OMe)-CH2-OPH inhibits the reaction [Bortezomib promotes the reaction [abexinostat results in increased apoptotic process]], in Lymphocytes, Cell Line, Tumor (PMID 19417023)
- abexinostat results in decreased cell cycle, in Lymphocytes, Cell Line, Tumor (PMID 19417023)
- [abexinostat affects cellular response to ionizing radiation] which results in decreased cellular metabolic process, in HCT116 Cells (PMID 18042714)
- [abexinostat affects cellular response to ionizing radiation] which results in decreased cellular metabolic process, in A549 Cells (PMID 18042714)
- [abexinostat affects cellular response to ionizing radiation] which results in decreased cellular metabolic process, in Lung, Cell Line, Tumor (PMID 18042714)
- abexinostat affects cellular response to gamma radiation, in HCT116 Cells (PMID 18042714)
- abexinostat affects cellular response to ionizing radiation, in HCT116 Cells (PMID 18042714)
- abexinostat affects cellular response to ionizing radiation, in A549 Cells (PMID 18042714)
- abexinostat affects cellular response to ionizing radiation, in Lung, Cell Line, Tumor (PMID 18042714)
- abexinostat results in increased histone acetylation, in HCT116 Cells (PMID 18042714)
- abexinostat results in decreased regulation of mitochondrial membrane potential, in Lymphocytes, Cell Line, Tumor (PMID 19417023)
- Bortezomib promotes the reaction [abexinostat results in decreased regulation of mitochondrial membrane potential], in Lymphocytes, Cell Line, Tumor (PMID 19417023)
- abexinostat results in increased response to oxidative stress, in Lymphocytes, Cell Line, Tumor (PMID 19417023)
- Bortezomib promotes the reaction [abexinostat results in increased response to oxidative stress], in Lymphocytes, Cell Line, Tumor (PMID 19417023)
